Pathway: gluconeogenesis
Organism: Anopheles merus (Mosquito)

Class: Carbohydrate biosynthesis

Member: Triosephosphate isomerase, gene Tpi, UniProt P91895, EC 5.3.1.1
  D-glyceraldehyde 3-phosphate = dihydroxyacetone phosphate [RHEA:18585]
  Evidence for the pathway: by sequence model
